EPHB forward signaling
Signed pathway graph from NCI-PID. Organism: Homo sapiens.

CDC42/GDP activates or gives rise to (+) GDP; CDC42/GTP
Ephrin B2/EPHB1-2 is a complex of cell-cell signaling, EPHB1-2, EFNB2
Ephrin B/EPHB2 is a complex of cell-cell signaling, EPHB2, Ephrin B
Ephrin B/EPHB2 activates or gives rise to (+) RRAS
RRAS suppresses (-) cell adhesion mediated by integrin (process)
Ephrin B/EPHB3 is a complex of cell-cell signaling, EPHB3, Ephrin B
Ephrin B/EPHB3 suppresses (-) cell adhesion mediated by integrin (process)
SYNJ1 is released or formed from Ephrin B/EPHB2, Endophilin/SYNJ1
SYNJ1 activates or gives rise to (+) TF
SYNJ1 promotes (+) receptor internalization (process)
Endophilin is released or formed from Endophilin/SYNJ1
HRAS/GTP activates or gives rise to (+) GTP; HRAS/GDP
RAC1-CDC42/GDP activates or gives rise to (+) GDP; RAC1-CDC42/GTP
RAC1/GDP activates or gives rise to (+) GDP; PAK1
RAP1/GDP activates or gives rise to (+) GDP; Rap1/GTP
RAS family/GTP activates or gives rise to (+) GTP; RAS family/GDP
DNM1 promotes (+) receptor internalization (process)
Ephrin A5/EPHB2 is a complex of cell-cell signaling, EPHB2, EFNA5
Ephrin A5/EPHB2 promotes (+) axon guidance (process)
Ephrin B2/EPHB4 is a complex of cell-cell signaling, EPHB4, EFNB2
Ephrin B2/EPHB4 activates or gives rise to (+) PAK1; PI3K
Ephrin B2/EPHB4 promotes (+) receptor internalization (process)
PI3K promotes (+) endothelial cell migration (process)
ERK1-2 activates or gives rise to (+) ERK1-2-active
GRIA1 promotes (+) receptor internalization (process)
Ephrin B/EPHB2/Intersectin/N-WASP is a complex of Intersectin/N-WASP, Ephrin B/EPHB2
Ephrin B/EPHB2/Intersectin/N-WASP activates or gives rise to (+) CDC42/GTP
Ephrin B/EPHB2/KALRN is a complex of KALRN, Ephrin B/EPHB2
Ephrin B/EPHB2/KALRN activates or gives rise to (+) PAK1
Ephrin B/EPHB2/RasGAP is a complex of RASA1, Ephrin B/EPHB2
Ephrin B/EPHB2/RasGAP activates or gives rise to (+) RAS family/GDP
Ephrin B/EPHB1 is a complex of cell-cell signaling, EphB1, Ephrin B
Ephrin B/EPHB1 activates or gives rise to (+) PAK1; HRAS/GDP; CRK-I
CRK-I activates or gives rise to (+) Rap1/GTP
CRK-I promotes (+) ruffle organization (process)
Ephrin B/EPHB1/Src is a complex of SRC, Ephrin B/EPHB1
Ephrin B/EPHB1/Src/p52 SHC/GRB2 is a complex of GRB2, p52 SHC, Ephrin B/EPHB1/Src
Ephrin B/EPHB1/Src/p52 SHC/GRB2 activates or gives rise to (+) MAP2K1
MAP2K1 activates or gives rise to (+) ERK1-2-active
ERK1-2-active promotes (+) cell migration (process)
Ephrin B/EPHB1/Src/Paxillin is a complex of PXN, Ephrin B/EPHB1/Src
Ephrin B/EPHB1/Src/Paxillin promotes (+) cell migration (process)
Ephrin B/EPHB1/GRB7 is a complex of GRB7, Ephrin B/EPHB1
Ephrin B/EPHB1/GRB7 promotes (+) cell migration (process)
GTP activates or gives rise to (+) Rap1/GTP; RAC1-CDC42/GTP; CDC42/GTP; GDP; PAK1
GDP activates or gives rise to (+) RAS family/GDP; GTP; HRAS/GDP
RAS family/GDP promotes (+) actin cytoskeleton reorganization (process)
CDC42/GTP promotes (+) neuron projection morphogenesis (process)
Rap1/GTP promotes (+) focal adhesion formation (process)
Ephrin B1/EPHB1-2 is a complex of cell-cell signaling, EPHB1-2, EFNB1
Ephrin B1/EPHB1-2 inhibits (-) PAK1; FAK
Ephrin B1/EPHB1-2 promotes (+) actin cytoskeleton reorganization (process)
Ephrin B1/EPHB1-2/NCK1 is a complex of NCK1, Ephrin B1/EPHB1-2
Ephrin B1/EPHB1-2/NCK1 activates or gives rise to (+) MAP4K4
MAP4K4 promotes (+) cell adhesion mediated by integrin (process); JNK cascade (process)
PAK1 promotes (+) neuron projection morphogenesis (process); neuron projection morphogenesis (process); ruffle organization (process); lamellipodium assembly (process)
PAK1 suppresses (-) cell-cell adhesion (process)
lamellipodium assembly promotes (+) receptor internalization (process); cell-cell adhesion (process)
EFNB1 is released or formed from Ephrin B1/EPHB1
Ephrin B1/EPHB3 is a complex of cell-cell signaling, EPHB3, EFNB1
Ephrin B1/EPHB3 activates or gives rise to (+) ROCK1
Ephrin B1/EPHB3 inhibits (-) RAC1-CDC42/GTP
ROCK1 suppresses (-) cell migration (process)
EphB1 is released or formed from Ephrin B1/EPHB1
EphB1 promotes (+) receptor internalization (process)
Ephrin B1/EPHB1 is a complex of cell-cell signaling, EphB1, EFNB1

Genes (27): CDC42, DNM1, EFNA5, EFNB1, EFNB2, EPHB1, EPHB2, EPHB3, EPHB4, GRB2, GRB7, GRIA1, HRAS, KALRN, MAP2K1, MAP4K4, NCK1, PAK1, PTK2, PXN, RAC1, RASA1, ROCK1, RRAS, SRC, SYNJ1, TF